Different nAChRs signal transduction pathways in prostate cancer cells
Nicotinic Acetylcholine Receptor Pathways in Cancer: From Psychiatric Clues to Therapeutic Opportunities. Mohammad Hossein Azadi, et al. Cancer Rep (Hoboken). 2025 Nov;8(11). PMC12616886, F4

Different nAChRs signal transduction pathways in prostate cancer cells. Activation of nAChR in prostate cancer cells triggers multiple signaling pathways, such as Src‐mediated activation of Akt and Erk1/2 resulting in cell migration, proliferation, and survival. Additionally, it induces increased calcium influx leading to GSK3β(Ser9) phosphorylation, ultimately supporting enhanced proliferation in these cell lines. Created with BioRender.com

Candidate Homo sapiens genes, from OCR of the figure and alias matching: ERG
